TGL1 (SGD:S000001623)
Organism: Saccharomyces cerevisiae S288C
Type: Gene Ontology causal activity model

Annotated activities:
- TGL1 acts in sterol metabolic process [mutant phenotype: PMID 15713625]
- TGL1 acts in lipid metabolic process [mutant phenotype: PMID 10515935]
- TGL1 acts in membrane raft organization (occurs in vacuolar membrane) [mutant phenotype: PMID 41108721]
- TGL1 has sterol ester esterase activity; occurs in vacuole [mutant phenotype: PMID 41108721]
- TGL1 has sterol ester esterase activity [direct assay: PMID 15713625]
Other statements:
- TGL1 (active in vacuolar membrane (existence overlaps positive regulation of protein targeting to vacuolar membrane)) [direct assay: PMID 41108721]
- TGL1 (located in lipid droplet) [direct assay: PMID 10515935]
- TGL1 (located in lipid droplet) [direct assay: PMID 15713625]
- TGL1 (located in lipid droplet) [direct assay: PMID 24868093]
- TGL1 (located in membrane) [direct assay: PMID 15713625]